AdcR regulon
Leuconostoc mesenteroides subsp. mesenteroides ATCC 8293, RegPrecise 3

Biological process: Zinc homeostasis
Effector: Zinc ion, (Zn2+)
Regulator family: MarR
Regulator locus tag: LEUM_2018
Regulog: AdcR - Lactobacillaceae
Regulator type: Transcription factor
Regulation mode: repressor
Size: 2 genes in 1 operons
Method: comparative genomics reconstruction; positions are relative to the first gene's start codon

Regulated operons:
- adcR-adcA. Sites: AATTAACTGGTTAATT at -40 (score 6); AATTAACCAGTAAACT at -28 (score 5.4). Genes: adcR (LEUM_2018): Zinc homeostasis trancsriptional regulator AdcR, MarR family; adcA (LEUM_2019): Zinc ABC transporter, substrate-binding protein.
